Apoptotic pathway alterations in EBV-positive versus EBV-negative BL
Clinical and molecular variations in Burkitt lymphoma. Eoghan O’Connor, et al. Transl Oncol. 2026 Jan;63(NA). PMC12686623, F3

Apoptotic pathway alterations in EBV-positive versus EBV-negative BL. EBV-negative BL is dependent on ID3/TCF3/CCND3 axis deregulation while in EBV-positive BL EBV latency products alter apoptotic signalling. BL is mainly associated with Latency I products (EBNA1, EBERs, BARTs), however, 15 % of endemic BL is characterized by Wp-restricted latency (expressing EBNA-LP, EBNA1, EBNA3A, EBNA3B, EBNA3C, and BHRF1 proteins) [26,27]. EBNA1 may contribute to p53 degradation by upregulating p53-inhibiting genes such as ubiquitin-specific protease 7 (USP7), MDM2, and HDAC1 [67]. (Created in BioRender. Halasz, M. (2025) https://BioRender.com/4iytby8)

Automatic matches of the figure's words to Homo sapiens gene names (unchecked): PTEN, BCR, ID3, TCF3, CCND3, CDK6, BAX, MDM2, USP7, ATR, ATM, HDAC1
